PDE4DIP (Homo sapiens): relations recorded in Comparative Toxicogenomics Database
Gene-to-gene relations here were derived automatically, often by joining two papers through a shared chemical. They need not mean that one gene acts on the other.

PDE4DIP has its expression controlled by INS [PMID 28628672]; NOG [PMID 27188386].
PDE4DIP has its state changed by OGA.
PDE4DIP is affected by 3-isobutyl-1-methyl-7H-xanthine [PMID 28628672]; 5-aza-2'-deoxycytidine [PMID 17145863]; Arsenic [PMID 25304211]; Arsenic Trioxide [PMID 15761015, 15894607]; CGP 52608 [PMID 28238834]; FR900359 [PMID 37730182]; Mercury [PMID 16823088]; Zinc deficiency [PMID 18356318]; aflatoxin B1 [PMID 27153756]; aldehyde [PMID 25014914]; all-trans-retinoic acid [PMID 15894607, 23724009]; amphotericin B [PMID 28534445]; arachidonic acid [PMID 16704987]; arsenite(3-) [PMID 22959463]; benzo[a]pyrene [PMID 27901495]; bisphenol A [PMID 18180321, 20678512, 29275510]; bisphenol F [PMID 28628672]; butanal [PMID 26079696]; clothianidin [PMID 31626844]; cocaine [PMID 16710320]; crocidolite asbestos [PMID 25757056]; cyclosporin A [PMID 20106945]; dexamethasone [PMID 28628672]; dorsomorphin [PMID 27188386]; doxorubicin [PMID 29803840].
PDE4DIP is affected by entinostat [PMID 27188386]; enzyme inhibitor [PMID 23301498]; geldanamycin [PMID 26705709]; heroin [PMID 16710320]; indometacin [PMID 28628672]; lead diacetate [PMID 22839698]; lead(0) [PMID 19921347, 28903495]; methyl methanesulfonate [PMID 23649840]; nickel atom [PMID 12540486, 25583101]; nickel sulfate [PMID 22714537]; panobinostat [PMID 26272509, 27188386]; paracetamol [PMID 21420995, 25458485]; pentanal [PMID 26079696]; phenylmercury acetate [PMID 26272509, 27188386]; propanal [PMID 26079696]; silicon dioxide [PMID 23806026, 25351596]; sodium arsenite [PMID 28589171]; tert-butyl hydroperoxide [PMID 15336504]; testosterone enanthate [PMID 17440010]; thapsigargin [PMID 24247028]; triacsin C [PMID 16704987]; trichostatin A [PMID 24935251, 26272509, 27188386, 28542535]; urethane [PMID 28818685]; valproic acid [PMID 17963808, 23179753, 24383497, 24935251, 25192806, 25979313 and 4 more]; vanadyl sulfate [PMID 16330358].
PDE4DIP is affected by vorinostat [PMID 26272509, 27188386]; zinc protoporphyrin [PMID 22839698].
PDE4DIP is in a complex with RORA.